Automatic matches of the figure's words to Homo sapiens gene names (unchecked): HMGB1, S100A8, S100A9, TLR2, IL1B

Caption: The upstream alarmin signaling pathways are potential therapeutic targets for immunomodulation in both acute and chronic inflammatory diseases. This has been achieved in animal models by directly targeting the alarmins using antibodies or competitive inhibitors, e.g., Box A (HMGB1), or by targeting the pattern recognition receptors (PRR) with antibodies or soluble decoy receptors. The convergence of S100 proteins and HMGB1 onto their receptors may be a rate-limiting step in this pathway and hence represents an attractive therapeutic target. Downstream cytokine blockade, including of TNF-α and IL-6, is used clinically in the treatment of chronic inflammatory diseases such as RA and inflammatory bowel disease, but remains ineffective in a significant proportion of patients. Cytokine blockade has been notably unsuccessful in patients with acute inflammatory disorders.
Paper: Alarmins: awaiting a clinical response. James K. Chan, et al. J Clin Invest. 2012 Aug 1;122(8):2711-2719. PMC3408740, F1
Pathway figure: Alarmins: awaiting a clinical response
